Organism: Mus musculus
Source: CORUM 5.0

Subunits:
1. Taf1a
2. Taf1b
3. Taf1c
4. Tbp

Complex: TIF-IB complex